EC 7.4.2.5: bacterial ABC-type protein transporter (BRENDA) (part 2 of 6)

Substrates and products:
- coordinated dialogue between peptide binding site, nucleotide-binding domain, and the translocation site; Homo sapiens [Gorbulev 2001]
- dipeptide transport by AtPTR1 is electrogenic and dependent on protons but not sodium. Transport activity is voltage-dependent, and currents increase supralinearly with more negative membrane potentials and do not saturate. The voltage dependence of the apparent affinities differes between Ala-Ala, Ala-Lys, and Ala-Asp and is not conserved between the two transporters AtPTR1 and AtPTR5. The apparent affinity of AtPTR1 for these dipeptides is pH-dependent and decreases with decreasing proton concentration; Arabidopsis thaliana [Hammes 2010]
- dipeptide transport by AtPTR5 is electrogenic and dependent on protons but not sodium. Transport activity is voltage-dependent, and currents increase supralinearly with more negative membrane potentials and do not saturate. The voltage dependence of the apparent affinities differes between Ala-Ala, Ala-Lys, and Ala-Asp and is not conserved between the two transporters AtPTR1 and AtPTR5; Arabidopsis thaliana [Hammes 2010]
- isoform PTR6 shows substrate selectivity for di- and tripeptides; Oryza sativa [Ouyang 2010]
- no substrate: His-Ala, Ala-Ala, Ala-Lys, Ala-Asp; Arabidopsis thaliana [Weichert 2012]
- one intact nucleotide-binding domain within a dimer is sufficient for ATP hydrolysis. One ATP-binding site of the dimer is able to function independently of the hydrolytic capability of the neighboring ATP-binding site. Sequential mechanism of ATP hydrolysis in the intact HlyB transporter; Escherichia coli [Zaitseva 2005]
- permeation of cationic antimicrobial di- and tripeptides derived from lactoferricin and test for interaction with PEPT1, none serves as a substrate; Homo sapiens [Flaten 2011]
- the enzyme binds ATP, ADP, GTP, and dATP, UTP, and CTP to a lower extent, but not AMP; Homo sapiens, Rattus norvegicus [Ohara 2008]
- using the two-electrode, voltage-clamp technique at Xenopus laevis oocytes, strong hPEPT1-specific inward transport currents are recorded for glycylsarcosine, anserine and carnosine, but not for glycine; Homo sapiens [Geissler 2010]
- ADP + H2O + peptide/in -> AMP + phosphate + peptide/out; Homo sapiens, Rattus norvegicus [Ohara 2008]
- ATP + H2O + 5'-L-phenylalanyl-glycyl-floxuridine/in -> ADP + phosphate + 5'-L-phenylalanyl-glycyl-floxuridine/out; Mus musculus [Yang 2013]
- ATP + H2O + alpha-haemolysin/in -> ADP + phosphate + alpha-haemolysin/out; Escherichia coli, Escherichia coli DH5-alpha [Benabdelhak 2005, Zaitseva 2005]
- ATP + H2O + anserine/out -> ADP + phosphate + anserine/in; Homo sapiens [Geissler 2010]
- ATP + H2O + beta-L-Ala-L-Lys-7-amido-4-methylcoumarin-3-acetic acid/in -> ADP + phosphate + beta-L-Ala-L-Lys-7-amido-4-methylcoumarin-3-acetic acid/out; Escherichia coli [Malle 2011]
- ATP + H2O + carnosine/out -> ADP + phosphate + carnosine/in; Homo sapiens [Geissler 2010]
- ATP + H2O + cefadroxil/in -> ADP + phosphate + cefadroxil/out (preferable substrate); Mus musculus, Homo sapiens, Rattus norvegicus [Brandsch 2013]
- ATP + H2O + CRYQKSTEL/in -> ADP + phosphate + CRYQKSTEL/out (peptide transport assay, fluorescein is coupled via the cysteine); Homo sapiens [Zhao 2008]
- ATP + H2O + D-phenylglycine-L-Dopa/in -> ADP + phosphate + D-phenylglycine-L-Dopa/out; Mus musculus, Homo sapiens, Rattus norvegicus [Brandsch 2013]
- ATP + H2O + delta-aminolevulinic acid/in -> ADP + phosphate + delta-aminolevulinic acid/out; Mus musculus, Homo sapiens, Rattus norvegicus [Brandsch 2013]
- ATP + H2O + EPGNTWDED/out -> ADP + phosphate + EPGNTWDED/in; Homo sapiens [Gorbulev 2001]
- ATP + H2O + Gly-Gly/in -> ADP + phosphate + Gly-Gly/out; Oryctolagus cuniculus [Warsi 2015]
- ATP + H2O + Gly-L-His-Gly/in -> ADP + phosphate + Gly-L-His-Gly/out (isoform PTR6); Oryza sativa [Ouyang 2010]
- ATP + H2O + Gly-L-His/in -> ADP + phosphate + Gly-L-His/out (isoform PTR6); Oryza sativa [Ouyang 2010]
- ATP + H2O + glycyl-sarcosine/in -> ADP + phosphate + glycyl-sarcosine/out; Mus musculus, Homo sapiens, Rattus norvegicus [Wuensch 2013, Beale 2015]
- ATP + H2O + glycylsarcosine/out -> ADP + phosphate + glycylsarcosine/in; Homo sapiens [Geissler 2010]
- ATP + H2O + guanidine oseltamivir carboxylate-L-Val/in -> ADP + phosphate + guanidine oseltamivir carboxylate-L-Val/out; Mus musculus, Homo sapiens, Rattus norvegicus [Brandsch 2013]
- ATP + H2O + JBP485/in -> ADP + phosphate + JBP485/out (JBP485 is cyclo-trans-4-L-hydroxyprolyl-L-serine); Mus musculus, Homo sapiens, Rattus norvegicus [Brandsch 2013]
- ATP + H2O + L-Ala-L-Ala/in -> ADP + phosphate + L-Ala-L-Ala/out (K0.5 value 0.023 mM at -140 mV); Arabidopsis thaliana [Hammes 2010]
- ATP + H2O + L-Ala-L-Ala/in -> ADP + phosphate + L-Ala-L-Ala/out (K0.5 value 0.057 mM at -140 mV); Arabidopsis thaliana [Hammes 2010]
- ATP + H2O + L-Ala-L-Asp/in -> ADP + phosphate + L-Ala-L-Asp/out (K0.5 value 0.058 mM at -140 mV); Arabidopsis thaliana [Hammes 2010]
- ATP + H2O + L-Ala-L-Asp/in -> ADP + phosphate + L-Ala-L-Asp/out (K0.5 value 0.129 mM at -140 mV); Arabidopsis thaliana [Hammes 2010]
- ATP + H2O + L-Ala-L-Lys/in -> ADP + phosphate + L-Ala-L-Lys/out (K0.5 value 0.142 mM at -140 mV); Arabidopsis thaliana [Hammes 2010]
- ATP + H2O + L-Ala-L-Lys/in -> ADP + phosphate + L-Ala-L-Lys/out (K0.5 value 0.167 mM at -140 mV); Arabidopsis thaliana [Hammes 2010]
- ATP + H2O + L-Val-didanosine/in -> ADP + phosphate + L-Val-didanosine/out (didanosine is also named Videx or 5'-O-2'-3'-dideoxydidanosine); Mus musculus, Homo sapiens, Rattus norvegicus [Brandsch 2013]
- ATP + H2O + midodrine/in -> ADP + phosphate + midodrine/out; Mus musculus [Yang 2013]
- ATP + H2O + NP-647/in -> ADP + phosphate + NP-647/out (NP-647 is L-pGlu-(2-propyl)-L-His-L-ProNH2); Mus musculus, Homo sapiens, Rattus norvegicus [Brandsch 2013]
- ATP + H2O + oseltamivir carboxylate/in -> ADP + phosphate + oseltamivir carboxylate/out (the enzyme is not implicated in the oral absorption of oseltamivir carboxylate); Homo sapiens, Rattus norvegicus [Poirier 2012]
- ATP + H2O + oseltamivir/in -> ADP + phosphate + oseltamivir/out (the enzyme is not implicated in the oral absorption of oseltamivir); Homo sapiens, Rattus norvegicus [Poirier 2012]
- ATP + H2O + peptide/in -> ADP + phosphate + peptide/out; Homo sapiens [Kawai 2009, Elliott 2009]
- ATP + H2O + peptide/out -> ADP + phosphate + peptide/in (ATP best substrate); Saccharomyces cerevisiae [Janas 2003]
- ATP + H2O + pOA/in => ADP + phosphate + pOA/out (pOA, a truncated form of proOmpA with a new cysteine to allow for disulfide-loop formation; product: the disulfide-loop renders pOA unable to pass the channel, adding of DTT completes the translocation); Bacteria [Erlandson 2008a]
- ATP + H2O + proOmpA/in => ADP + phosphate + proOmpA/out; Bacteria [Erlandson 2008a]
- ATP + H2O + protein/out -> ADP + phosphate + protein/in; Homo sapiens [Gorbulev 2001]
- ATP + H2O + RCYQKSTEL/in -> ADP + phosphate + RCYQKSTEL/out (peptide transport assay, fluorescein is coupled via the cysteine); Homo sapiens [Zhao 2008]
- ATP + H2O + RRCQKSTEL/in -> ADP + phosphate + RRCQKSTEL/out (peptide transport assay, fluorescein is coupled via the cysteine); Homo sapiens [Zhao 2008]
- ATP + H2O + RRYCKSTEL/in -> ADP + phosphate + RRYCKSTEL/out (peptide transport assay, fluorescein is coupled via the cysteine); Homo sapiens [Zhao 2008]
- ATP + H2O + RRYCKSTEL/in -> ADP + phosphate + RRYCKSTEL/out (substrate in peptide transport assay, fluorescein coupled via a cyteine residue); Homo sapiens [Demirel 2007]
- ATP + H2O + RRYNASTEL/out -> ADP + phosphate + RRYNASTEL/in; Homo sapiens [Gorbulev 2001]
- ATP + H2O + RRYQCSTEL/in -> ADP + phosphate + RRYQCSTEL/out (peptide transport assay, fluorescein is coupled via the cysteine); Homo sapiens [Zhao 2008]
- ATP + H2O + RRYQKCTEL/in -> ADP + phosphate + RRYQKCTEL/out (peptide transport assay, fluorescein is coupled via the cysteine); Homo sapiens [Zhao 2008]
- ATP + H2O + RRYQKSCEL/in -> ADP + phosphate + RRYQKSCEL/out (peptide transport assay, fluorescein is coupled via the cysteine); Homo sapiens [Zhao 2008]
- ATP + H2O + RRYQKSTCL/in -> ADP + phosphate + RRYQKSTCL/out (peptide transport assay, fluorescein is coupled via the cysteine); Homo sapiens [Zhao 2008]
- ATP + H2O + RRYQKSTEC/in -> ADP + phosphate + RRYQKSTEC/out (peptide transport assay, fluorescein is coupled via the cysteine); Homo sapiens [Zhao 2008]
- ATP + H2O + RRYQKSTEL/out -> ADP + phosphate + RRYQKSTEL/in; Homo sapiens [Gorbulev 2001]
- ATP + H2O + RRYQNSTCL/in -> ADP + phosphate + RRYQNSTCL/out (peptide transport assay, fluorescein is coupled via the cysteine); Homo sapiens [Koch 2006]
- ATP + H2O + RRYQNSTCL/in -> ADP + phosphate + RRYQNSTCL/out (substrate in peptide transport assay, fluorescein coupled via a cyteine residue); Homo sapiens [Plewnia 2007]
- ATP + H2O + TVDNKTRYR/in -> ADP + phosphate + TVDNKTRYR/out (substrate in peptide transport assay, peptide is biotin-labeled at the lysine residue); Rattus norvegicus [Keusekotten 2006]
- ATP + H2O + valacyclovir/in -> ADP + phosphate + valacyclovir/out; Mus musculus, Homo sapiens, Rattus norvegicus [Brandsch 2013, Yang 2013]
- ATP + H2O + valganciclovir/in -> ADP + phosphate + valganciclovir /out; Mus musculus [Yang 2013]
- ATP + H2O + Zan-L-Val/in -> ADP + phosphate + Zan-L-Val/out; Mus musculus, Homo sapiens, Rattus norvegicus [Brandsch 2013]
- ATP + H2O -> ADP + phosphate; Escherichia coli, Streptococcus gordonii [Ahn 2009, Robson 2009, Das 2008, Bensing 2009, Mao 2009, Cooper 2008, Nouwen 2009]
- ATP + H2O -> ADP + phosphate (SEcA drives a constant rate of preprotein translocation consistent with a stepping mechanism of translocation. The delay in full-length translocation for longer preproteins is dependent on the SecA motor function. The rate of protein translocation is controlled by the ATP concentration and is independent from the length of the preprotein); Escherichia coli [Tomkiewicz 2006]
- ATP + H2O -> ADP + phosphate (SecB, a small cytosolic chaperone, captures the precursor polypeptides before they fold and delivers them to the membrane translocon through interactions with SecA. Both SecB and SecA display twofold symmetry and yet the complex between the two is stabilized by contacts that are distributed asymmetrically); Escherichia coli [Patel 2006]
- ATP + H2O -> ADP + phosphate (the preprotein binding domain is a preprotein receptor and a physical bridge connecting bound preproteins to the DEAD motor); Escherichia coli [Papanikou 2005]
- CTP + H2O + peptide/out -> CDP + phosphate + peptide/in (affinity for CTP is about 30fold lower compared to ATP); Saccharomyces cerevisiae [Janas 2003]
- GTP + H2O + peptide/in -> GDP + phosphate + peptide/out; Homo sapiens, Rattus norvegicus [Ohara 2008]
- GTP + H2O + peptide/out -> GDP + phosphate + peptide/in (affinity for GTP is about 30fold lower compared to ATP); Saccharomyces cerevisiae [Janas 2003]
- UTP + H2O + peptide/out -> UDP + phosphate + peptide/in (affinity for UTP is about 30fold lower compared to ATP); Saccharomyces cerevisiae [Janas 2003]

Cofactors:
- no activity with AMP; Homo sapiens, Rattus norvegicus [Ohara 2008]
- ADP; Homo sapiens, Rattus norvegicus [Ohara 2008]
- ATP; Homo sapiens, Rattus norvegicus, Caenorhabditis elegans [Ohara 2008, Kawai 2009, Elliott 2009, Demirel 2010]
- GTP; Homo sapiens, Rattus norvegicus [Ohara 2008]

Metals and ions:
- Co2+ (divalent cation required, Mg2+ shows 40% of the activity with Mn2+); Escherichia coli [Benabdelhak 2005]
- Mg2+ (ATP hydrolysis activity of the recombinant protein 6His-SecA is highest with 0.1 mM Mg2+ and decreases both with higher and lower concentration of Mg2+); Streptococcus gordonii [Bensing 2009]
- Mg2+ (ATP hydrolysis activity of the recombinant protein 6His-SecA2 aquires at least 0.5 mM Mg2+ and is higher with 2.5 mM Mg2+); Streptococcus gordonii [Bensing 2009]
- Mg2+ (divalent cation required, Mg2+ shows 80% of the activity with Mn2+); Escherichia coli [Benabdelhak 2005]
- Mg2+ (required); Homo sapiens, Rattus norvegicus [Ohara 2008]
- Mn2+ (divalent cation required, Mn2+ is most effective); Escherichia coli [Benabdelhak 2005]

Activators (+):
- Calcium (27-82 micromol Ca2+ enhances ATPase activity in presence of Escherichia coli PE/anionic phospholipid membranes up to 3-fold); Escherichia coli [Ahn 2009]
- DTT (effect on mutant N95CC, a large stimulation of ATPase activity is only observed when both proOmpA and DTT are present); Escherichia coli [Or 2007]
- Phospholipid (stimulated up to 4fold by phospholipids with an optimum at 74°C. Membrane vesicles and proteoliposomes containing SecYE and SecYEG support 2fold to 4fold stimulation of the precursor dependent SecA ATPase activity); Thermotoga maritima [Pretz 2005]
- proOmpA (effect on mutant N95CC, a large stimulation of ATPase activity is only observed when both proOmpA and DTT are present); Escherichia coli [Or 2007]

Inhibitors (-):
- Insertion of charged amino acid residues into the preprotein proOmpA strongly inhibits SecA translocation ATPase activity. Stretches of positively charged residues are much stronger translocation inhibitors and suppressors of the preprotein-stimulated SecA ATPase activity than negatively charged residues.; Escherichia coli [Nouwen 2009]
- 2,2'-(alpha,alpha'-xylene)bis(sulfanediyl)bis-(6-(4-bromophenyl)-5-cyano-4-oxopyrimidine); Escherichia coli [Chen 2010]
- 2,2'-(alpha,alpha'-xylene)bis(sulfanediyl)bis-(6-(biphenyl-4-yl)-5-cyano-4-oxopyrimidine) (compound does not show antimicrobial activity); Escherichia coli [Chen 2010]
- 2-((4-azidobenzyl)thio)-4-(4-(benzyloxy)phenyl)-6-oxo-1,6-dihydropyrimidine-5-carbonitrile (good antimicrobial inhibition with MIC of 12.5 microM); Escherichia coli [Chaudhary 2015]
- 2-((4-azidobenzyl)thio)-6-oxo-4-(4-phenoxyphenyl)-1,6-dihydropyrimidine-5-carbonitrile (good antimicrobial inhibition with MIC of 18.2 microM); Escherichia coli [Chaudhary 2015]
- 2-(benzylsulfanyl)-4-(biphenyl-4-yl)-6-oxo-1,6-dihydropyrimidine-5-carbonitrile (exhibits most potent inhibition effects against strain NR698 with increased outer membrane permeability); Escherichia coli [Chen 2010]
- 3-biphenyl-L-alanyl-L-arginine methyl ester (peptide derived from lactoferricin, at 1 mM, 10% inhibition of glycylsarcosine-induced current); Homo sapiens [Flaten 2011]
- 4-(gamma-aminobutanoyl)-Lys; Escherichia coli [Jensen 2012]
- [AuIIIBr2(dtc-Sar-Aib-O(t-Bu))] (IC50 value for growth inhibition of cell line PC-3 0.0008 mM, DU-145 0.0014 mM, 2008 0.0045 mM, C-13 0.0037 mM, L-540 0.0015 mM); Homo sapiens [Negom Kouodom 2012]
- [AuIIICl2(dtc-Sar-Aib-O(t-Bu))] (IC50 value for growth inhibition of cell line PC-3 0.0011 mM, DU-145 0.0022 mM, 2008 0.0047 mM, C-13 0.0051 mM, L-540 0.0017 mM); Homo sapiens [Negom Kouodom 2012]
- acetyl-Lys; Escherichia coli [Jensen 2012]
- alafosfalin; Escherichia coli [Malle 2011]
- anserine (inhibits uptake of glycylsarcosine); Homo sapiens, Rattus norvegicus [Geissler 2010]
- azide (1.5 mM azide decrease the transport of the cell-surface glycoprotein mutant GspB736flag, 15 mM nearly prevent transport of GspB736flag, azide have no effect on ATP hydrolysis activity of the recombinant protein 6His-SecA; 1.5 mM azide markedly decrease the transport of the cell-surface glycoprotein mutant GspB736flag, 15 mM nearly prevent transport of GspB736flag, azide have no effect on ATP hydrolysis activity of the recombinant protein 6His-SecA2); Streptococcus gordonii [Bensing 2009]
- beta-Ala-Lys; Escherichia coli [Jensen 2012]
- Carbonyl cyanide m-chlorophenylhydrazone (10 mM, 20% residual activity; 10 mM, 26% residual activity); Arabidopsis thaliana [Hammes 2010]
- carnosine (inhibits uptake of glycylsarcosine); Homo sapiens, Rattus norvegicus [Geissler 2010]
- cefaclor; Mus musculus, Rattus norvegicus [Beale 2015]
- cisplatin (IC50 value for growth inhibition of cell line PC-3 0.0033 mM, DU-145 0.0045 mM, 2008 0.0194 mM, C-13 0.117 mM, L-540 0.0025 mM); Homo sapiens [Negom Kouodom 2012]
- diethyl dicarbonate (10 mM, 0.4% residual activity; 10 mM, 0.6% residual activity); Arabidopsis thaliana [Hammes 2010]
- eosin Y; Escherichia coli [Huang 2012]
- erythrosin B (the potency in inhibiting the truncated SecA ATPase correlates with the ability to inhibit the biologically relevant protein translocation activity of SecA and also translates into antibacterial effects); Escherichia coli [Huang 2012]
- Fv fragment of the monoclonal antibody mAb148.3 (Fv binding to the C terminus of TAP1); Homo sapiens [Plewnia 2007]
- Gly-Lys; Escherichia coli [Jensen 2012]
- ICP47 (herpes simplex virus protein); Homo sapiens [Gorbulev 2001]
- KCl (no ATPase activity above 300 mM); Escherichia coli [Benabdelhak 2005]
- L-Ala-L-Ala; Escherichia coli [Malle 2011]
- L-Lys-L-Lys; Mus musculus, Rattus norvegicus [Beale 2015]
- L-Phe-L-Ala (in the absence of dipeptides, transporter shows proton-dependent leak currents that are inhibited by Phe-Ala; in the absence of dipeptides, transporter shows proton-dependent leak currents that are inhibited by Phe-Ala, Trp-Ala, and Phe-Phe); Arabidopsis thaliana [Hammes 2010]
- L-Phe-L-Phe (in the absence of dipeptides, transporter shows proton-dependent leak currents that are inhibited by Phe-Ala, Trp-Ala, and Phe-Phe. Phe-Ala reduces leak currents by binding to the substrate-binding site with a high apparent affinity); Arabidopsis thaliana [Hammes 2010]
- L-Trp-L-Ala (in the absence of dipeptides, transporter shows proton-dependent leak currents that are inhibited by Phe-Ala, Trp-Ala, and Phe-Phe); Arabidopsis thaliana [Hammes 2010]
- Mg2+; Bacteria [Robson 2007]
- Mg2+ (2 mM Mg2+ blocks SecA ATPase activity almost completely, the inhibition is abolishable by binding of SecA to the protein channel SecYEG in proteoliposomes (1 micromol)); Escherichia coli [Robson 2009]
- N-ethylmaleimide (10 mM, 12% residual activity; 10 mM, 14% residual activity); Arabidopsis thaliana [Hammes 2010]
- NaCl (no ATPase activity above 300 mM); Escherichia coli [Benabdelhak 2005]
- orthovanadate; Homo sapiens [Demirel 2007, Demirel 2010]
- orthovanadate (IC50: 0.016 mM, competitive); Escherichia coli [Benabdelhak 2005]
- Rose bengal (the potency in inhibiting the truncated SecA ATPase correlates with the ability to inhibit the biologically relevant protein translocation activity of SecA and also translates into antibacterial effects); Escherichia coli [Huang 2012]
- RWR-NH(benzyl) (peptide derived from lactoferricin, at 1 mM, 87% inhibition of glycylsarcosine-induced current, peptide can also impair membrane protein functions in an unspecific manner); Homo sapiens [Flaten 2011]
- RWR-NH2 (peptide derived from lactoferricin, at 1 mM, 15% inhibition of glycylsarcosine-induced current); Homo sapiens [Flaten 2011]
- ubiquitin-like specific protease 18; Oryctolagus cuniculus [Warsi 2015]

Ki:
- 0.033 mM for anserine (pH 6.0, 22°C); Rattus norvegicus [Geissler 2010]
- 0.05 mM for alafosfalin (mutant K274I, pH 7.5, temperature not specified in the publication); Escherichia coli [Malle 2011]
- 0.07 mM for alafosfalin (wild-type, pH 7.5, temperature not specified in the publication); Escherichia coli [Malle 2011]
- 0.08 mM for L-Ala-L-Ala (mutant M154K, pH 7.5, temperature not specified in the publication); Escherichia coli [Malle 2011]
- 0.2 mM for L-Ala-L-Ala (mutant K274I, pH 7.5, temperature not specified in the publication); Escherichia coli [Malle 2011]
- 0.2 mM for L-Ala-L-Ala (mutant L190V, pH 7.5, temperature not specified in the publication); Escherichia coli [Malle 2011]
- 0.21 mM for L-Ala-L-Ala (mutant V252E, pH 7.5, temperature not specified in the publication); Escherichia coli [Malle 2011]
- 0.21 mM for L-Ala-L-Ala (wild-type, pH 7.5, temperature not specified in the publication); Escherichia coli [Malle 2011]
- 0.25 mM for alafosfalin (mutant M154K, pH 7.5, temperature not specified in the publication); Escherichia coli [Malle 2011]
- 0.28 mM for alafosfalin (mutant V252E, pH 7.5, temperature not specified in the publication); Escherichia coli [Malle 2011]
- 0.31 mM for L-Ala-L-Ala (mutant F197I, pH 7.5, temperature not specified in the publication); Escherichia coli [Malle 2011]
- 0.36 mM for L-Ala-L-Ala (mutant L324V, pH 7.5, temperature not specified in the publication); Escherichia coli [Malle 2011]
- 0.38 mM for alafosfalin (mutant L190V, pH 7.5, temperature not specified in the publication); Escherichia coli [Malle 2011]
- 0.45 mM for alafosfalin (mutant F197I, pH 7.5, temperature not specified in the publication); Escherichia coli [Malle 2011]
- 0.65 mM for anserine (pH 6.0, 22°C, transfection of HeLa cells); Homo sapiens [Geissler 2010]
- 0.96 mM for alafosfalin (mutant L324V, pH 7.5, temperature not specified in the publication); Escherichia coli [Malle 2011]
- 1.55 mM for anserine (pH 6.0, 22°C, transfection of Caco-2 cells); Homo sapiens [Geissler 2010]

IC50:
- 0.0005 mM for Rose bengal (truncated SecA without the C-terminal regulatory domain, pH 7.6, 40°C); Escherichia coli [Huang 2012]
- 0.002 mM for 2,2'-(alpha,alpha'-xylene)bis(sulfanediyl)bis-(6-(4-bromophenyl)-5-cyano-4-oxopyrimidine) (EcN68, the N-terminal fragment of SecA without the C-terminal regulatory domain, pH 7.6, 40°C); Escherichia coli [Chen 2010]
- 0.002 mM for 2,2'-(alpha,alpha'-xylene)bis(sulfanediyl)bis-(6-(biphenyl-4-yl)-5-cyano-4-oxopyrimidine) (EcN68, the N-terminal fragment of SecA without the C-terminal regulatory domain, pH 7.6, 40°C); Escherichia coli [Chen 2010]
- 0.002 mM for erythrosin B (truncated SecA without the C-terminal regulatory domain, 40°C, pH 7.6); Escherichia coli [Huang 2012]
- 0.0022 mM for 2-((4-azidobenzyl)thio)-6-oxo-4-(4-phenoxyphenyl)-1,6-dihydropyrimidine-5-carbonitrile (37°C, pH not specified in the publication); Escherichia coli [Chaudhary 2015]
- 0.0024 mM for 2-((4-azidobenzyl)thio)-4-(4-(benzyloxy)phenyl)-6-oxo-1,6-dihydropyrimidine-5-carbonitrile (37°C, pH not specified in the publication); Escherichia coli [Chaudhary 2015]
- 0.016 mM for orthovanadate (IC50: 0.016 mM, competitive); Escherichia coli [Benabdelhak 2005]
- 0.02 mM for 2,2'-(alpha,alpha'-xylene)bis(sulfanediyl)bis-(6-(4-bromophenyl)-5-cyano-4-oxopyrimidine) (recombinant SecA, pH 7.6, 40°C); Escherichia coli [Chen 2010]
- 0.025 mM for eosin Y (truncated SecA without the C-terminal regulatory domain, 40°C, pH 7.6); Escherichia coli [Huang 2012]
- 0.05 mM for 2,2'-(alpha,alpha'-xylene)bis(sulfanediyl)bis-(6-(biphenyl-4-yl)-5-cyano-4-oxopyrimidine) (recombinant SecA, pH 7.6, 40°C); Escherichia coli [Chen 2010]
- 0.06 mM for 2-(benzylsulfanyl)-4-(biphenyl-4-yl)-6-oxo-1,6-dihydropyrimidine-5-carbonitrile (recombinant SecA, pH 7.6, 40°C); Escherichia coli [Chen 2010]
- 0.08 mM for alafosfalin (mutant K274I, pH 7.5, temperature not specified in the publication); Escherichia coli [Malle 2011]
- 0.11 mM for alafosfalin (wild-type, pH 7.5, temperature not specified in the publication); Escherichia coli [Malle 2011]
- 0.12 mM for L-Ala-L-Ala (mutant M154K, pH 7.5, temperature not specified in the publication); Escherichia coli [Malle 2011]
- 0.31 mM for L-Ala-L-Ala (mutant K274I, pH 7.5, temperature not specified in the publication); Escherichia coli [Malle 2011]
- 0.32 mM for L-Ala-L-Ala (mutant L190V, pH 7.5, temperature not specified in the publication); Escherichia coli [Malle 2011]
- 0.33 mM for L-Ala-L-Ala (mutant V252E, pH 7.5, temperature not specified in the publication); Escherichia coli [Malle 2011]
- 0.33 mM for L-Ala-L-Ala (wild-type, pH 7.5, temperature not specified in the publication); Escherichia coli [Malle 2011]
- 0.39 mM for alafosfalin (mutant M154K, pH 7.5, temperature not specified in the publication); Escherichia coli [Malle 2011]
- 0.44 mM for alafosfalin (mutant V252E, pH 7.5, temperature not specified in the publication); Escherichia coli [Malle 2011]
- 0.48 mM for L-Ala-L-Ala (mutant F197I, pH 7.5, temperature not specified in the publication); Escherichia coli [Malle 2011]
- 0.56 mM for L-Ala-L-Ala (mutant L324V, pH 7.5, temperature not specified in the publication); Escherichia coli [Malle 2011]
- 0.59 mM for alafosfalin (mutant L190V, pH 7.5, temperature not specified in the publication); Escherichia coli [Malle 2011]
- 0.71 mM for alafosfalin (mutant F197I, pH 7.5, temperature not specified in the publication); Escherichia coli [Malle 2011]
- 1.5 mM for alafosfalin (mutant L324V, pH 7.5, temperature not specified in the publication); Escherichia coli [Malle 2011]
- 2.7 mM for RWR-NH2 (pH 7.4, 22°C); Homo sapiens [Flaten 2011]
- for beta-Ala-Lys (IC50 value range between 0.1 and 1 mM for wild-type and E20-mutants, and increase to above 10 mM for mutant E388Q, pH not specified in the publication, temperature not specified in the publication); Escherichia coli [Jensen 2012]
- for Gly-Lys (IC50 value range between 0.1 and 1 mM for wild-type and E20-mutants, and increase to about 2 mM for mutant E388Q, pH not specified in the publication, temperature not specified in the publication); Escherichia coli [Jensen 2012]

References:
[Janas 2003] Janas, E.; Hofacker, M.; Chen, M.; Gompf, S.; van der Does, C.; Tampe, R. The ATP hydrolysis cycle of the nucleotide-binding domain of the mitochondrial ATP-binding cassette transporter Mdl1p (2003), J. Biol. Chem., 278, 26862-26869.
[Gorbulev 2001] Gorbulev, S.; Abele, R.; Tampe, R. Allosteric crosstalk between peptide-binding, transport, and ATP hydrolysis of the ABC transporter TAP (2001), Proc. Natl. Acad. Sci. USA, 98, 3732-3737.
[Benabdelhak 2005] Benabdelhak, H.; Schmitt, L.; Horn, C.; Jumel, K.; Blight, M.A.; Holland, I.B. Positive co-operative activity and dimerization of the isolated ABC ATPase domain of HlyB from Escherichia coli (2005), Biochem. J., 386, 489-495.
[Zaitseva 2005] Zaitseva, J.; Jenewein, S.; Wiedenmann, A.; Benabdelhak, H.; Holland, I.B.; Schmitt, L. Functional characterization and ATP-induced dimerization of the isolated ABC-domain of the haemolysin B transporter (2005), Biochemistry, 44, 9680-9690.
[Pretz 2005] Pretz, M.G.; Remigy, H.; Swaving, J.; Albers, S.V.; Garrido, V.G.; Chami, M.; Engel, A.; Driessen, A.J. Functional and structural characterization of the minimal Sec translocase of the hyperthermophile Thermotoga maritima (2005), Extremophiles, 9, 307-316.
[Papanikou 2005] Papanikou, E.; Karamanou, S.; Baud, C.; Frank, M.; Sianidis, G.; Keramisanou, D.; Kalodimos, C.G.; Kuhn, A.; Economou, A. Identification of the preprotein binding domain of SecA (2005), J. Biol. Chem., 280, 43209-43217.
[Tomkiewicz 2006] Tomkiewicz, D.; Nouwen, N.; van Leeuwen, R.; Tans, S.; Driessen, A.J. SecA supports a constant rate of preprotein translocation (2006), J. Biol. Chem., 281, 15709-15713.
[Patel 2006] Patel, C.N.; Smith, V.F.; Randall, L.L. Characterization of three areas of interactions stabilizing complexes between SecA and SecB, two proteins involved in protein export (2006), Protein Sci., 15, 1379-1386.
[Koch 2006] Koch, J.; Guntrum, R.; Tampe, R. The first N-terminal transmembrane helix of each subunit of the antigenic peptide transporter TAP is essential for independent tapasin binding (2006), FEBS Lett., 580, 4091-4096.
[Or 2007] Or, E.; Rapoport, T. Cross-linked SecA dimers are not functional in protein translocation (2007), FEBS Lett., 581, 2616-2620.
[Keusekotten 2006] Keusekotten, K.; Leonhardt, R.M.; Ehses, S.; Knittler, M.R. Biogenesis of functional antigenic peptide transporter TAP requires assembly of pre-existing TAP1 with newly synthesized TAP2 (2006), J. Biol. Chem., 281, 17545-17551.
[Demirel 2007] Demirel, O.; Waibler, Z.; Kalinke, U.; Gruenebach, F.; Appel, S.; Brossart, P.; Hasilik, A.; Tampe, R.; Abele, R. Identification of a lysosomal peptide transport system induced during dendritic cell development (2007), J. Biol. Chem., 282, 37836-37843.
[Erlandson 2008a] Erlandson, K.J.; Or, E.; Osborne, A.R.; Rapoport, T.A. Analysis of Polypeptide Movement in the SecY Channel during SecA-mediated Protein Translocation (2008), J. Biol. Chem., 283, 15709-15715.
[Zhao 2008] Zhao, C.; Haase, W.; Tampe, R.; Abele, R. Peptide specificity and lipid activation of the lysosomal transport complex ABCB9 (TAPL) (2008), J. Biol. Chem., 283, 17083-17091.
[Plewnia 2007] Plewnia, G.; Schulze, K.; Hunte, C.; Tampe, R.; Koch, J. Modulation of the antigenic peptide transporter TAP by recombinant antibodies binding to the last five residues of TAP1 (2007), J. Mol. Biol., 369, 95-107.
[Robson 2007] Robson, A.; Booth, A.E.; Gold, V.A.; Clarke, A.R.; Collinson, I. A large conformational change couples the ATP binding site of SecA to the SecY protein channel (2007), J. Mol. Biol., 374, 965-976.
[Ahn 2009] Ahn, T.; Yun, C.H. Ca(2+)-induced stimulation of the membrane binding of Escherichia coli SecA and its association with signal peptides of secretory proteins (2009), Arch. Biochem. Biophys., 486, 125-131.
[Ohara 2008] Ohara, T.; Ohashi-Kobayashi, A.; Maeda, M. Biochemical characterization of transporter associated with antigen processing (TAP)-like (ABCB9) expressed in insect cells (2008), Biol. Pharm. Bull., 31, 1-5.
[Robson 2009] Robson, A.; Carr, B.; Sessions, R.B.; Collinson, I. Synthetic peptides identify a second periplasmic site for the plug of the SecYEG protein translocation complex (2009), FEBS Lett., 583, 207-212.
[Das 2008] Das, S.; Stivison, E.; Folta-Stogniew, E.; Oliver, D. Reexamination of the role of the amino terminus of SecA in promoting its dimerization and functional state (2008), J. Bacteriol., 190, 7302-7307.
[Bensing 2009] Bensing, B.A.; Sullam, P.M. Characterization of Streptococcus gordonii SecA2 as a paralogue of SecA (2009), J. Bacteriol., 191, 3482-3491.
[Mao 2009] Mao, C.; Hardy, S.J.; Randall, L.L. Maximal efficiency of coupling between ATP hydrolysis and translocation of polypeptides mediated by SecB requires two protomers of SecA (2009), J. Bacteriol., 191, 978-984.
[Cooper 2008] Cooper, D.B.; Smith, V.F.; Crane, J.M.; Roth, H.C.; Lilly, A.A.; Randall, L.L. SecA, the motor of the secretion machine, binds diverse partners on one interactive surface (2008), J. Mol. Biol., 382, 74-87.
[Nouwen 2009] Nouwen, N.; Berrelkamp, G.; Driessen, A.J. Charged amino acids in a preprotein inhibit SecA-dependent protein translocation (2009), J. Mol. Biol., 386, 1000-1010.
[Kawai 2009] Kawai, H.; Tanji, T.; Shiraishi, H.; Yamada, M.; Iijima, R.; Inoue, T.; Kezuka, Y.; Ohashi, K.; Yoshida, Y.; Tohyama, K.; Gengyo-Ando, K.; Mitani, S.; Arai, H.; Ohashi-Kobayashi, A.; Maeda, M. Normal formation of a subset of intestinal granules in Caenorhabditis elegans requires ABC transporters HAF-4 and HAF-9, which are highly homologous to human lysosomal peptide transporter TAPL (TAP-like) (2009), Mol. Biol. Cell, 20, 2979-2990.
[Elliott 2009] Elliott, A.M.; Al-Hajj, M. ABCB8 mediates doxorubicin resistance in melanoma cells by protecting the mitochondrial genome (2009), Mol. Cancer Res., 7, 79-87.
[Demirel 2010] Demirel, O.; Bangert, I.; Tampé, R.; Abele, R. Tuning the cellular trafficking of the lysosomal peptide transporter TAPL by its N-terminal domain (2010), Traffic, 11, 383-393.
[Chen 2010] Chen, W.; Huang, Y.; Reddy Gundala, S.; Yang, H.; Li, N.; Tai, P.C.; Wang, B. The first low microM SecA inhibitors (2010), Bioorg. Med. Chem., 18, 1617-1625.
[Huang 2012] Huang, Y.J.; Wang, H.; Gao, F.B.; Li, M.; Yang, H.; Wang, B.; Tai, P.C. Fluorescein analogues inhibit SecA ATPase: the first sub-micromolar inhibitor of bacterial protein translocation (2012), ChemMedChem, 7, 571-577.
[Geissler 2010] Geissler, S.; Zwarg, M.; Knütter, I.; Markwardt, F.; Brandsch, M. The bioactive dipeptide anserine is transported by human proton-coupled peptide transporters (2010), FEBS J., 277, 790-795.
[Hammes 2010] Hammes, U.; Meier, S.; Dietrich, D.; Ward, J.; Rentsch, D. Functional properties of the Arabidopsis peptide transporters AtPTR1 and AtPTR5 (2010), J. Biol. Chem., 285, 39710-39717.
[Malle 2011] Malle, E.; Zhou, H.; Neuhold, J.; Spitzenberger, B.; Klepsch, F.; Pollak, T.; Bergner, O.; Ecker, G.; Stolt-Bergner, P. Random mutagenesis of the prokaryotic peptide transporter YdgR identifies potential periplasmic gating residues (2011), J. Biol. Chem., 286, 23121-23131.
[Flaten 2011] Flaten, G.; Kottra, G.; Stensen, W.; Isaksen, G.; Karstad, R.; Svendsen, J.; Daniel, H.; Svenson, J. In vitro characterization of human peptide transporter hPEPT1 interactions and passive permeation studies of short cationic antimicrobial peptides (2011), J. Med. Chem., 54, 2422-2432.
[Negom Kouodom 2012] Negom Kouodom, M.; Ronconi, L.; Celegato, M.; Nardon, C.; Marchiò, L.; Dou, Q.; Aldinucci, D.; Formaggio, F.; Fregona, D. Toward the selective delivery of chemotherapeutics into tumor cells by targeting peptide transporters: Tailored gold-based anticancer peptidomimetics (2012), J. Med. Chem., 55, 2212-2226.
[Ouyang 2010] Ouyang, J.; Cai, Z.; Xia, K.; Wang, Y.; Duan, J.; Zhang, M. Identification and analysis of eight peptide transporter homologs in rice (2010), Plant Sci., 179, 374-382.
[Weichert 2012] Weichert, A.; Brinkmann, C.; Komarova, N.; Dietrich, D.; Thor, K.; Meier, S.; Grotemeyer, M.; Rentsch, D. AtPTR4 and AtPTR6 are differentially expressed, tonoplast-localized members of the peptide transporter/nitrate transporter 1 (PTR/NRT1) family (2012), Planta, 235, 311-323.
[Jensen 2012] Jensen, J.; Ernst, H.; Wang, X.; Hald, H.; Ditta, A.; Ismat, F.; Rahman, M.; Mirza, O. Functional investigation of conserved membrane-embedded glutamate residues in the proton-coupled peptide transporter YjdL (2012), Protein Pept. Lett., 19, 282-287.
[Wuensch 2013] Wuensch, T.; Schulz, S.; Ullrich, S.; Lill, N.; Stelzl, T.; Rubio-Aliaga, I.; Loh, G.; Chamaillard, M.; Haller, D.; Daniel, H. The peptide transporter PEPT1 is expressed in distal colon in rodents and humans and contributes to water absorption (2013), Am. J. Physiol. Gastrointest. Liver Physiol., 305, G66-G73.
[Chaudhary 2015] Chaudhary, A.S.; Jin, J.; Chen, W.; Tai, P.C.; Wang, B. Design, syntheses and evaluation of 4-oxo-5-cyano thiouracils as SecA inhibitors (2015), Bioorg. Med. Chem., 23, 105-117.
[Brandsch 2013] Brandsch, M. Drug transport via the intestinal peptide transporter PepT1 (2013), Curr. Opin. Pharmacol., 13, 881-887.
[Poirier 2012] Poirier, A.; Belli, S.; Funk, C.; Otteneder, M.B.; Portmann, R.; Heinig, K.; Prinssen, E.; Lazic, S.E.; Rayner, C.R.; Hoffmann, G.; Singer, T.; Smith, D.E.; Schuler, F. Role of the intestinal peptide transporter PEPT1 in oseltamivir absorption: in vitro and in vivo studies (2012), Drug Metab. Dispos., 40, 1556-1565.
[Yang 2013] Yang, B.; Hu, Y.; Smith, D.E. Impact of peptide transporter 1 on the intestinal absorption and pharmacokinetics of valacyclovir after oral dose escalation in wild-type and PepT1 knockout mice (2013), Drug Metab. Dispos., 41, 1867-1874.
[Warsi 2015] Warsi, J.; Hosseinzadeh, Z.; Elvira, B.; Pelzl, L.; Shumilina, E.; Zhang, D.E.; Lang, K.S.; Lang, P.A.; Lang, F. USP18 sensitivity of peptide transporters PEPT1 and PEPT2 (2015), PLoS ONE, 10, e0129365.
[Beale 2015] Beale, J.H.; Parker, J.L.; Samsudin, F.; Barrett, A.L.; Senan, A.; Bird, L.E.; Scott, D.; Owens, R.J.; Sansom, M.S.; Tucker, S.J.; Meredith, D.; Fowler, P.W.; Newstead, S. Crystal structures of the extracellular domain from PepT1 and PepT2 provide novel insights into mammalian peptide transport (2015), Structure, 23, 1889-1899.